Pathway figure: Melatonin-Mediated Abiotic Stress Tolerance in Plants
Paper: Melatonin-Mediated Abiotic Stress Tolerance in Plants. Wen Zeng, et al. Front Plant Sci. 2022;13:847175. PMC9125191, F1

Caption: Phytomelatonin biosynthetic pathway in chloroplasts and mitochondria. (A) Schematic of melatonin biosynthetic pathways. (B) Molecular structures of key intermediate products in the melatonin biosynthetic pathway. Plants usually synthesize melatonin in chloroplasts under normal conditions. If this pathway is blocked, melatonin biosynthesis may be switched to the mitochondria. Trp, tryptophan; 5-HT, 5-hydroxytryptamine; 5-HTP, 5-hydroxytryptophan; aHT, N-acetyl-5-hydroxytryptamine; 5-MT, 5-methoxytryptamine; MT, melatonin; TDC, tryptophan decarboxylase; T5H, tryptamine 5-hydroxylase; SNAT, serotonin N-acetyltransferase; ASMT, N-acetylserotonin-O-methyltransferase (plant type SNATs and ASMTs appear to have origins distinct from the origins in animals); COMT, caffeic acid O-methyltransferase; TPH, tryptophan hydroxylase; AADC, aromatic amino acid decarboxylase; AANAT, arylalkylamine N-acetyltransferase (also known as arylamine N-acetyltransferase); and HIOMT, hydroxyindole-O-methyltransferase (also known as N-acetylserotonin O-methyltransferase).
